MNXR171678: reaction in the MetaNetX namespace

Reaction: 5-methylcytidine(72) in tRNA(Cys) + S-adenosyl-L-homocysteine = cytidine(72) in tRNA(Cys) + S-adenosyl-L-methionine
Not balanced or not checked.
Compounds:
- 5-methylcytidine(72) in tRNA(Cys) (MNXM1091175; rheaG:15875)
- S-adenosyl-L-homocysteine (MNXM1102167; chebi:57856), C14H20N6O5S, charge 0, SMILES NC1=NC=NC2=C1N=CN2[C@@H]1O[C@H](CSCC[C@H]([NH3+])C(=O)[O-])[C@@H](O)[C@H]1O
- cytidine(72) in tRNA(Cys) (MNXM1091176; rheaG:15876)
- S-adenosyl-L-methionine (MNXM1363767; chebi:59789), C15H23N6O5S, charge 1, SMILES C[S+](CC[C@H]([NH3+])C(=O)[O-])C[C@H]1O[C@@H](N2C=NC3=C2N=CN=C3N)[C@H](O)[C@@H]1O

The same reaction in each source database:
- Rhea 61584: cytidine(72) in tRNA(Cys) + S-adenosyl-L-methionine = 5-methylcytidine(72) in tRNA(Cys) + S-adenosyl-L-homocysteine + H(+)
